# Kif15-Myh10 complex

Organism: Rattus norvegicus
Source: CORUM
Cell line: Brain
Purification: coimmunoprecipitation
Reference: PMID 27170353

Subunits (2):
- Kif15 (kinesin family member 15): Kinesin-like protein KIF15
- Myh10 (myosin heavy chain 10): Myosin-10

